# Protein S100-A1 (gene S100A1, UniProt P23297, HMDBP07980, locus 1q21); also called S-100 protein alpha chain, S-100 protein subunit alpha, S100 calcium-binding protein A1

Organism: Homo sapiens
Location: Cytoplasm
General function: Involved in calcium ion binding
Specific function: Weakly binds calcium but binds zinc very tightly- distinct binding sites with different affinities exist for both ions on each monomer. Physiological concentrations of potassium ion antagonize the binding of both divalent cations, especially affecting high-affinity calcium-binding sites
Domains: efhand (PF00036), S_100 (PF01023)

## Associated metabolites
Calcium; Olopatadine (PMID 11944917); ryanodine

## Gene Ontology
Function: calcium ion binding; ion binding; binding; metal ion binding; cation binding

## References
PMID 15489334, PMID 16710414, PMID 1384693, PMID 20188096